MNXR136820: 2-octaprenyl-6-methoxyphenol hydroxylase

Reaction: 2-methoxy-6-(all-trans-octaprenyl)phenol + O2 = 6-methoxy-2-all-trans-octaprenyl-1,4-benzoquinone + H2O
Mass and charge balanced.
Compounds:
- 2-methoxy-6-(all-trans-octaprenyl)phenol (MNXM1368664; chebi:1235), C47H72O2, charge 0, SMILES COC1=CC=CC(C/C=C(\C)CC/C=C(\C)CC/C=C(\C)CC/C=C(\C)CC/C=C(\C)CC/C=C(\C)CC/C=C(\C)CCC=C(C)C)=C1O
- O2 (MNXM735438; chebi:15379), O2, charge 0, SMILES O=O
- 6-methoxy-2-all-trans-octaprenyl-1,4-benzoquinone (MNXM1903; chebi:28423), C47H70O3, charge 0, SMILES COC1=CC(=O)C=C(C/C=C(\C)CC/C=C(\C)CC/C=C(\C)CC/C=C(\C)CC/C=C(\C)CC/C=C(\C)CC/C=C(\C)CCC=C(C)C)C1=O
- H2O (WATER; mnx:WATER), H2O, charge 0, SMILES [H]O[H]

The same reaction in each source database:
- ModelSEED rxn12224 (2-octaprenyl-6-methoxyphenol hydroxylase; 2-OCTAPRENYL-6-METHOXYPHENOL-HYDROX-RXN): O2 + 2-Octaprenyl-6-methoxyphenol = H2O + 2-Octaprenyl-6-methoxy-1,4-benzoquinone
